RPS26P55 (Homo sapiens): relations recorded in Comparative Toxicogenomics Database

RPS26P55 is affected by chloropicrin [PMID 26352163].